MNXR104586: HMR 0822

Reaction: CMP (MNXM1103302) + GD1c (homo sapiens) (MNXM8639) = CMP-N-acetyl-beta-neuraminate (MNXM1103953) + GM1b (homo sapiens) (MNXM1104485)
Not balanced or not checked.
Compounds:
- CMP (MNXM1103302; chebi:60377), C9H12N3O8P, charge -2, SMILES NC1=NC(=O)N([C@@H]2O[C@H](COP(=O)([O-])[O-])[C@@H](O)[C@H]2O)C=C1
- GD1c (homo sapiens) (MNXM8639; biggM:gd1c_hs)
- CMP-N-acetyl-beta-neuraminate (MNXM1103953; chebi:57812), C20H29N4O16P, charge -2, SMILES CC(=O)N[C@H]1[C@H]([C@H](O)[C@H](O)CO)O[C@](OP(=O)([O-])OC[C@H]2O[C@@H](N3C=CC(N)=NC3=O)[C@H](O)[C@@H]2O)(C(=O)[O-])C[C@@H]1O
- GM1b (homo sapiens) (MNXM1104485; biggM:gm1b_hs), C56H95N3O31*, charge -1, SMILES [*]C(=O)N[C@@H](CO[C@@H]1O[C@H](CO)[C@@H](O[C@@H]2O[C@H](CO)[C@H](O[C@@H]3O[C@H](CO)[C@H](O)[C@H](O[C@@H]4O[C@H](CO)[C@H](O)[C@H](O[C@]5(C(=O)[O-])C[C@H](O)[C@@H](NC(C)=O)[C@H]([C@H](O)[C@H](O)CO)O5)[C@H]4O)[C@H]3NC(C)=O)[C@H](O)[C@H]2O)[C@H](O)[C@H]1O)[C@H](O)/C=C/CCCCCCCCCCCCC

The same reaction in each source database:
- BiGG HMR_0822 (HMR 0822): CMP C9H12N3O8P + H+ + GD1c (homo sapiens) = CMP-N-acetylneuraminate + GM1b (homo sapiens)
- BiGG ST8SIA54g (Beta-galactoside alpha-2,3-sialyltransferase): H+ + CMP C9H12N3O8P + GD1c (homo sapiens) = CMP-N-acetylneuraminate + GM1b (homo sapiens)
